Biosynthesis of chlortetracycline in Kitasatospora aureofaciens

Organism: Kitasatospora aureofaciens (NCBI taxon 1894)
Biosynthetic class: PKS
Locus: HM627755.1
Annotation: completeness unknown, quality questionable.

Compounds
- chlortetracycline: C22H23ClN2O8, 478.1143 Da; SMILES C[C@@]1(C2C[C@H]3[C@@H](C(=O)C(=C([C@]3(C(=O)C2=C(C4=C(C=CC(=C41)Cl)O)O)O)O)C(=O)N)N(C)C)O; bioactivity: antibacterial; database ids pubchem:54676345

Genes, in cluster order
- ctc9 (AEI98637.1; 95 aa, - strand): Ctc9
- ctc8 (AEI98638.1; 413 aa, - strand): Ctc8. predicted role: biosynthetic, additional; domains Glycos_transf_2
- ctc7 (AEI98639.1; 255 aa, + strand): Ctc7
- ctc6 (AEI98640.1; 260 aa, - strand): Ctc6
- ctc5 (AEI98641.1; 453 aa, - strand): Ctc5
- ctc4 (AEI98642.1; 584 aa, + strand): Ctc4. predicted role: biosynthetic, additional
- ctc3 (AEI98643.1; 499 aa, + strand): Ctc3
- ctcA (AEI98644.1; 215 aa, + strand): CtcA. predicted role: regulatory
- ctcB (AEI98645.1; 269 aa, - strand): CtcB. predicted role: regulatory
- ctcC (AEI98646.1; 660 aa, + strand): CtcC. predicted role: biosynthetic, additional
- ctcD (AEI98647.1; 256 aa, - strand): CtcD
- ctcE (AEI98648.1; 541 aa, - strand): CtcE. predicted role: biosynthetic, additional; domains DAO
- ctcF (AEI98649.1; 312 aa, - strand): CtcF. predicted role: biosynthetic, additional; domain order Polyketide_cyc2 - Polyketide_cyc2
- ctcG (AEI98650.1; 262 aa, - strand): CtcG. predicted role: biosynthetic, additional; domain order PKS_KR
- ctcH (AEI98651.1; 155 aa, + strand): CtcH
- ctcI (AEI98652.1; 517 aa, + strand): CtcI. predicted role: biosynthetic, additional; domain order AMP-binding
- ctcJ (AEI98653.1; 96 aa, + strand): CtcJ
- ctcK (AEI98654.1; 345 aa, + strand): CtcK. predicted role: biosynthetic, additional
- ctcL (AEI98655.1; 363 aa, - strand): CtcL. predicted role: biosynthetic, additional; domain order Aminotran_1_2
- ctcM (AEI98656.1; 140 aa, - strand): CtcM
- ctcN (AEI98657.1; 490 aa, + strand): CtcN. predicted role: biosynthetic, additional
- ctcO (AEI98658.1; 344 aa, + strand): CtcO. predicted role: biosynthetic, additional
- ctcP (AEI98659.1; 555 aa, + strand): CtcP. predicted role: biosynthetic, additional; domains Trp_halogenase
- ctcQ (AEI98660.1; 191 aa, - strand): CtcQ. predicted role: biosynthetic, additional
- ctcR (AEI98661.1; 510 aa, - strand): CtcR. predicted role: transport
- ctcS (AEI98662.1; 165 aa, + strand): CtcS. predicted role: regulatory
- ctcT (AEI98663.1; 609 aa, - strand): CtcT. predicted role: biosynthetic, additional; domains GATase_7, Asn_synthase
- ctcU (AEI98664.1; 84 aa, - strand): CtcU. predicted role: biosynthetic, additional; domain order ACP
- ctcV (AEI98665.1; 401 aa, - strand): CtcV. predicted role: biosynthetic; domain order PKS_KS(Modular-KS)
- ctcW (AEI98666.1; 427 aa, - strand): CtcW. predicted role: biosynthetic; domain order PKS_KS(Iterative-KS)
- ctcX (AEI98667.1; 414 aa, + strand): CtcX. predicted role: biosynthetic, additional; domains DAO
- ctcY (AEI98668.1; 440 aa, + strand): CtcY. predicted role: transport
- ctcZ (AEI98669.1; 347 aa, - strand): CtcZ
- ctc1 (AEI98670.1; 232 aa, - strand): Ctc1. predicted role: regulatory
- ctc2 (AEI98671.1; 316 aa, - strand): Ctc2. predicted role: transport

References: PMID 23800859